Pathway: coenzyme A biosynthesis
Organism: Geobacillus kaustophilus (strain HTA426)

Class: Cofactor biosynthesis

Sub-pathway: CoA from (R)-pantothenate
Step 1 of 5: Type III pantothenate kinase, gene coaX (GK0063), UniProt Q5L3T0, EC 2.7.1.33
  (R)-pantothenate + ATP = (R)-4'-phosphopantothenate + ADP + H(+) [RHEA:16373]
  Cofactors: NH4(+), K(+)
  Location: Cytoplasm
  Function: Catalyzes the phosphorylation of pantothenate (Pan), the first step in CoA biosynthesis.
  Evidence for the pathway: by sequence model
Step 4 of 5: Phosphopantetheine adenylyltransferase, gene coaD (GK1099), UniProt Q5L0Z6, EC 2.7.7.3
  (R)-4'-phosphopantetheine + ATP + H(+) = 3'-dephospho-CoA + diphosphate [RHEA:19801]
  Cofactors: Mg(2+)
  Location: Cytoplasm
  Function: Reversibly transfers an adenylyl group from ATP to 4'-phosphopantetheine, yielding dephospho-CoA (dPCoA) and pyrophosphate.
  Evidence for the pathway: by sequence model
Step 5 of 5: Dephospho-CoA kinase, gene coaE (GK2727), UniProt Q5KWC4, EC 2.7.1.24
  3'-dephospho-CoA + ATP = ADP + CoA + H(+) [RHEA:18245]
  Location: Cytoplasm
  Function: Catalyzes the phosphorylation of the 3'-hydroxyl group of dephosphocoenzyme A to form coenzyme A.
  Evidence for the pathway: by sequence model
